Equation: (R)-6-hydroxynicotine + O2 + H2O = 6-hydroxypseudooxynicotine + H2O2
Participants:
- (R)-6-hydroxynicotine [(R)-6-hydroxynicotinium]: CHEBI:58413; formula C10H15N2O, charge 1; SMILES C[NH+]1CCC[C@@H]1c1ccc(O)nc1
- O2 [dioxygen]: CHEBI:15379; formula O2, charge 0; SMILES O=O
- H2O [water]: CHEBI:15377; formula H2O, charge 0; SMILES O
- 6-hydroxypseudooxynicotine [6-hydroxypseudooxynicotinium(1+)]: CHEBI:58682; formula C10H15N2O2, charge 1; SMILES C[NH2+]CCCC(=O)c1ccc(O)nc1
- H2O2 [hydrogen peroxide]: CHEBI:16240; formula H2O2, charge 0; SMILES OO
Reaction SMILES (left to right): [H][C@]1(C2=CN=C(O)C=C2)CCC[NH+]1C.O=O.[H]O[H]>>C[NH2+]CCCC(=O)C1=CN=C(O)C=C1.[H]OO[H]
Status: approved, chemically balanced.

Enzymes curated in Swiss-Prot (1 proteins, 1 organisms):
- Paenarthrobacter nicotinovorans (Arthrobacter nicotinovorans): 6-hdno (P08159; physiological direction left-to-right; experimental; PMID:2680607, PMID:31046245, PMID:4628374, PMID:4965794, PMID:5849820)

Literature: PMID:16095622, PMID:2680607

Enzyme classification: EC 1.5.3.6, (R)-6-hydroxynicotine oxidase
Gene Ontology function: GO:0018530 (R)-6-hydroxynicotine oxidase activity
Cross-references: MetaCyc R-6-HYDROXYNICOTINE-OXIDASE-RXN; KEGG R07170
Comment: Multi-step reaction: RHEA:46988 and RHEA:46996.
Rhea entry RHEA:10012.
